RHEA:58972: vanillin + O2 + H2O = vanillate + H2O2 + H(+)

Participants:
- vanillin: CHEBI:18346; formula C8H8O3, charge 0; SMILES COc1cc(C=O)ccc1O
- O2 [dioxygen]: CHEBI:15379; formula O2, charge 0; SMILES O=O
- H2O [water]: CHEBI:15377; formula H2O, charge 0; SMILES O
- vanillate: CHEBI:16632; formula C8H7O4, charge -1; SMILES COc1cc(C(=O)[O-])ccc1O
- H2O2 [hydrogen peroxide]: CHEBI:16240; formula H2O2, charge 0; SMILES OO
- H(+) [hydron]: CHEBI:15378; formula H, charge 1; SMILES [H+]
Reaction SMILES (left to right): [H]C(=O)C1=CC(OC)=C(O)C=C1.O=O.[H]O[H]>>COC1=CC(C(=O)[O-])=CC=C1O.[H]OO[H].[H+]
Status: approved, chemically balanced.
Gene Ontology function: GO:0018488 aryl-aldehyde oxidase activity
Specific form of: an aromatic aldehyde + O2 + H2O = an aromatic carboxylate + H2O2 + H(+) (RHEA:18569)

Enzymes curated in Swiss-Prot (8 proteins, 8 organisms):
- Arabidopsis thaliana (Mouse-ear cress): AAO4, Aldehyde oxidase 4 (Q7G191; experimental; PMID:28188272)
- Homo sapiens (Human): AOX1, Aldehyde oxidase (Q06278; physiological direction left-to-right; experimental; PMID:14709625)
- Bos taurus (Bovine): AOX1, Aldehyde oxidase 1 (P48034; physiological direction left-to-right; by similarity)
- Cavia porcellus (Guinea pig): AOX1, Aldehyde oxidase 1 (H9TB17; physiological direction left-to-right; by similarity)
- Macaca fascicularis (Crab-eating macaque) (Cynomolgus monkey): AOX1, Aldehyde oxidase 1 (Q5FB27; physiological direction left-to-right; by similarity)
- Mus musculus (Mouse): Aox1, Aldehyde oxidase 1 (O54754; physiological direction left-to-right; by similarity)
- Oryctolagus cuniculus (Rabbit): AOX1, Aldehyde oxidase 1 (P80456; physiological direction left-to-right; by similarity)
- Rattus norvegicus (Rat): Aox1, Aldehyde oxidase 1 (Q9Z0U5; physiological direction left-to-right; by similarity)

Literature: PMID:28188272
